EC 3.5.1.19: nicotinamidase (BRENDA) (part 5 of 5)
Reaction: nicotinamide + H2O = nicotinate + NH3

Stability:
- enzyme is stable in buffer solution containing Co2+ and Ni2+; Pseudomonas sp. [Kgayama 1990]
- freezing and defreezing inactivates; Mus musculus [Wintzerith 1980]
- inactivated by dialysis in absence of Mn2+. After overnight dialysis in presence of Mn2+ almost all activity is retained. A dialysis against 0.01 M maleate buffer, pH 6.5, containing 0.005 mM HgCl2 results in complete retention of activity; Flavobacterium peregrinum [Tanigawa 1972, Tanigawa 1980]

Storage:
- -20°C, 50% glycerol, stable for months; Mus musculus [Wintzerith 1980]
- -20°C, 50% loss of activity after 4 weeks; Flavobacterium peregrinum [Tanigawa 1972, Tanigawa 1980]
- 0°C, phosphate buffer, pH 7.0, weak loss of activity; Escherichia coli [Pardee 1971]

Oxidation stability:
- photooxidation of two His residues by methylene blue leads to loss of deaminase activity; Oryctolagus cuniculus [Gillam 1973]

Crystal structure:
- a trapped nicotinoyl-thioester complexed with wild type enzyme and C136S mutant in complex with nicotinamide, hanging drop vapor diffusion method, using 18-22% (w/v) polyethylene glycol 3350, 0.2-0.3 M NaCl and 0.2 M sodium malonate, pH 6.3, at 18°C; Streptococcus pneumoniae [French 2010b]
- crystal structure (PDB ID 2WT9) analysis, and modeling of substrate binding and unbinding, overview; Acinetobacter baumannii [Zhang 2012]
- crystal structure (PDB ID 3O94) analysis, and modeling of substrate binding and unbinding, overview; Streptococcus pneumoniae [Zhang 2012]
- in complex with nicotinaldehyde, hanging drop vapor diffusion method, using 1.6 M NaOAc, 10% (w/v) ethylene glycol, and 0.1 M HEPES (pH 7.4); Saccharomyces cerevisiae [Smith 2012]
- resolution 2.9 Angstrom; Saccharomyces cerevisiae [Hu 2007]
- sitting-drop vapor-diffusion method at 14°C. The crystal structure is determined at 2.0 A resolution. The structure of BsPncA consists of an alpha/beta domain and a subdomain. The subdomain of BsPncA has a different conformation than that of PncA enzymes from other organisms. The B-factor analysis revealed a rigid structure of the alpha/beta domain, while the subdomain is highly flexible. Both dimers and tetramers are observed in crystals, but only dimers are observed in solution; Bacillus velezensis [Shang 2018]
- sitting-drop-based and sparse-matrix screening , using 0.7 M Na-citrate and 0.1 M HEPES (pH 7.5); Leishmania infantum [Gazanion 2011]

Cloning:
- a single enzyme accounts for both pyrazinamidase activity and nicotinamidase activity; Escherichia coli [Frothingham 1996]
- combined whole-cell high-throughput functional screening for identification of nicotinamidases/pyrazinamidases in metagenomic/polygenomic libraries. A fosmid polygenomic expression library obtained from deep-sea mesophilic bacteria is screened, discovering several positive clones with the ammonium ferrous sulfate method. Quantitative rescreening with the SNP method allowing the finding of the first nicotinamidase with balanced catalytic efficiency toward NAM (nicotinamidase activity) and pyrazinamide (pyrazinamidase activity). Escherichia coli EPI300-T1 is used for the screening of the genomic libraries cloned in pCC1FOS fosmids library. Escherichia coli strain Rosetta2 (DE3) is used as the host for pET46Ek/LIC expression vector. The fosmid library contains inserts of mixed genomic DNA of 194 mesophilic bacteria (MB) isolated from deep-sea hydrothermal vents sampled at various sites in Mid Atlantic Ridge, genotyping, DNA and amino acid sequence determination and analysis; uncultured bacterium [Zapata-Perez 2016]
- expressed in Escherichia coli; Acidilobus saccharovorans [Stekhanova 2014a]
- expressed in Escherichia coli BL21(DE3) cells; Mycobacterium tuberculosis, Saccharomyces cerevisiae, Leishmania infantum [Seiner 2010, Smith 2012, Gazanion 2011]
- expressed in Escherichia coli Rosetta 2(DE3) pLysS cells; Streptococcus pneumoniae [French 2010b]
- expression in Escherichia coli; Mycobacterium tuberculosis, Saccharomyces cerevisiae, Arabidopsis thaliana, Acidilobus saccharovorans [Boshoff 1998, Hu 2007, Zhang 2008, Hunt 2007, Stekhanova 2014b]
- expression in Escherichia coli BL21(DE3); Riemerella anatipestifer [Wang 2016]
- expression in Escherichia coli Rosetta 2DE3; unidentified [Zapata-Perez 2016]
- gene PNC1, expression of His-tagged wild-type and mutant enzymes in Escherichia coli strain BL21(DE3); Saccharomyces cerevisiae [Gallo 2004]
- gene pncA, DNA and amino acid sequence determination and analysis, recombinant enzyme expression in Escherichia coli strain BL21(DE3)pLysS; Mycobacterium tuberculosis [Rueda 2014]
- isolation of a pnc-1a promoter consisting of exon 1a and the intervening region between exon 1a and the adjacent gene, expression as GFP-fusion protein. Expression of His-tagged PNC proteins in Escherichia coli strain BL21(DE3); Caenorhabditis elegans [Vrablik 2009]
- phylogenetic analysis, recombinant expression of His-tagged wild-type and mutant enzymes in Escherichia coli strain Rosetta 2 (DE3); Oceanobacillus iheyensis [Sanchez-Carron 2013]
- wild type enzyme and four mutants enzymes are produced in Escherichia coli Rosetta 2 (DE3)pLysS; uncultured Acidobacteria bacterium [Zapata-Perez 2017]

Purification:
- immobilized metal affinity chromatography; Saccharomyces cerevisiae [Hu 2007]
- Ni-NTA agarose column chromatography; Leishmania infantum [Gazanion 2011]
- Ni-NTA column chromatography; Mycobacterium tuberculosis [Seiner 2010]
- Ni-NTA column chromatography and Sephacryl S-300 gel filtration; Saccharomyces cerevisiae [Smith 2012]
- Ni-NTA resin column chromatography; Streptococcus pneumoniae [French 2010b]
- nickel chelate chromatography and molecular sieve; Mycobacterium tuberculosis [Zhang 2008]
- nickel-based affinity chromatography; Arabidopsis thaliana [Hunt 2007]
- recombinant enzyme from Escherichia coli strain BL21(DE3)pLysS by nickel affinity chromatography, ultrafiltration, and gel filtration; Mycobacterium tuberculosis [Rueda 2014]
- recombinant His-tagged wild-type and mutant enzymes from Escherichia coli strain BL21(DE3) by nickel affinity chromatography; Saccharomyces cerevisiae [Gallo 2004]
- recombinant His-tagged wild-type and mutant enzymes methylnicotinamide from Escherichia coli strain Rosetta 2 (DE3) by ultrafiltration and nickel affinity chromatography; Oceanobacillus iheyensis [Sanchez-Carron 2013]

Application:
- analysis (determination of nicotinamide); Saccharomyces cerevisiae [Fuller 1980]
- analysis (nicotinamidases are key analytical biocatalysts for screening modulators in relevant biomedical enzymes, such as sirtuins and poly-ADP-ribosyltransferases); uncultured bacterium [Zapata-Perez 2016]
- drug development (enzyme is involved in the activation of the antituberculosis drug pyrazinamide); Mycobacterium tuberculosis [Zhang 2008]
- drug development (while nicotinamidases are widespread in nature they are not occuring within mammals and present a potential drug target. The enzymes can be used in the activation of tuberculosis prodrugs such as pyrazinamide); Streptococcus pneumoniae [Ion 2014]
- medicine (Riemerella anatipestifer AS87_01735 gene encodes PncA, which is an important virulence factor. The Yb2DELTApncA mutant can be used as a novel live vaccine candidate); Riemerella anatipestifer [Wang 2016]
- medicine (the absence of nicotinamidase in humans makes it a promising drug target); unidentified [Zapata-Perez 2016]

Names used:
- AS87_01735; Riemerella anatipestifer [Wang 2016]
- ASAC_0847; Acidilobus saccharovorans [Stekhanova 2014b]
- ASAC_0847 (locus name); Acidilobus saccharovorans [Stekhanova 2014a]
- NA_As0847; Acidilobus saccharovorans [Stekhanova 2014b]
- NAAA; Alcaligenes sp. P156 [Hu 2019]
- NIC; Streptococcus pneumoniae, Plasmodium falciparum, Borreliella burgdorferi [French 2010a, French 2010b, Ion 2014]
- nicotinamidase; Arabidopsis thaliana, Drosophila melanogaster, Saccharomyces cerevisiae, Lotus japonicus, Streptococcus pneumoniae [Wang 2007, Hunt 2007, Chong 2008, McClure 2008, Balan 2008, Yin 2008, Ion 2014]
- nicotinamidase PNC-1; Caenorhabditis elegans [van der Horst 2007]
- nicotinamidase Pnc1p; Saccharomyces cerevisiae [Hu 2007]
- nicotinamidase PncA; Riemerella anatipestifer [Wang 2016]
- nicotinamidase/pyrazinamidase; Mycolicibacterium smegmatis, Mycobacterium tuberculosis, Acinetobacter baumannii [Guo 2000, Zhang 2008, Seiner 2010, Zhang 2012, Rueda 2014]
- nicotinamidase/pyrazinamidase PncA; Bacillus velezensis [Shang 2018]
- nicotinamide deaminase; Lotus japonicus [Yin 2008]
- OiNIC; Oceanobacillus iheyensis [Sanchez-Carron 2013]
- PNC-1; Caenorhabditis elegans [Vrablik 2009]
- Pnc1; Saccharomyces cerevisiae, Leishmania infantum [Gallo 2004, French 2010a, Smith 2012, Gazanion 2012, Gazanion 2011]
- Pnc1 (isoform); Caenorhabditis elegans [French 2010a]
- Pnc1p; Saccharomyces cerevisiae [McClure 2008]
- PNC2 (isoform); Caenorhabditis elegans [French 2010a]
- PncA; Brucella abortus, Mycobacterium tuberculosis, Acinetobacter baumannii [Kim 2004, Zhang 2008, Fyfe 2009, Seiner 2010, Zhang 2012, Pitaloka 2024]
- polygenomic nicotinamidase; unidentified [Zapata-Perez 2016]
- PolyNic; unidentified, uncultured bacterium [Zapata-Perez 2016]
- pyrazinamidase; Acinetobacter baumannii, Mycobacterium tuberculosis [Fyfe 2009, Zhang 2012, Junaid 2020]
- PZAase (a single enzyme accounts for both pyrazinamidase activity and nicotinamidase activity); Escherichia coli [Frothingham 1996]
- PZAse; Acinetobacter baumannii, Mycobacterium tuberculosis [Zhang 2012, Rueda 2014, Junaid 2020]
- SpNic; Streptococcus pneumoniae [Ion 2014]
- TTHA0328; Thermus thermophilus [Taniguchi 2017]
- UbNic; uncultured Acidobacteria bacterium [Zapata-Perez 2017]

References:
[Pardee 1971] Pardee, B.P. Hyperproduction and purification of nicotinamide deamidase, a microconstitutive enzyme of Escherichia coli (1971), J. Biol. Chem., 246, 6792-6796.
[Tanigawa 1972] Tanigawa, J.; Shimiyama, M.; Dohi, K.; Ueda, I. Purification and properties of nicotinamide deamidase from Flavobacterium peregrinum (1972), J. Biol. Chem., 247, 8036-8042.
[Gillam 1973] Gillam, S.S.; Watson, J.G.; Chaykin, S. Nicotinamide deamidase from rabbit liver. 3. Inhibition and sedimentation studies (1973), Arch. Biochem. Biophys., 157, 268-284.
[Wintzerith 1980] Wintzerith, M.; Dierich, A.; Mandel, P. Purification and characterization of a nicotinamide deamidase released into the growth medium of neuroblastoma in vitro (1980), Biochim. Biophys. Acta, 613, 191-202.
[Fuller 1980] Fuller, L. Determination of nicotinamide (1980), Methods Enzymol., 66, 3-4.
[Tanigawa 1980] Tanigawa, Y.; Shimiyama, M.; Ueda, I. Nicotinamide deamidase from Flavobacterium peregrinum (1980), Methods Enzymol., 66, 132-136.
[Frothingham 1996] Frothingham, R.; Meeker-OæConnell, W.A.; Talbot, E.A.S.; George, J.W.; Kreuzer K.N. Identification, cloning, and expression of the Escherichia coli pyrazinamidase and nicotinamidase gene, pncA (1996), Antimicrob. Agents Chemother., 40, 1426-1431.
[Guo 2000] Guo, M.; Sun, Z.; Zhang, Y. Mycobacterium smegmatis has two pyrazinamidase enzymes PncA and PzaA (2000), J. Bacteriol., 182, 3881-3884.
[Boshoff 1998] Boshoff, H.I.; Mizrahi, V. Purification, gene cloning, targeted knockout, overexpression, and biochemical characterization of the major pyrazinamidase from Mycobacterium smegmatis (1998), J. Bacteriol., 180, 5809-5814.
[Kgayama 1990] Kgayama, T.; Ohe, T. Purification and properties of an aromatic amidase from Pseudomonas sp. GDI 211 (1990), Agric. Biol. Chem., 54, 2565-2571.
[Kim 2004] Kim, S.; Kurokawa, D.; Watanabe, K.; Makino, S.i.; Shirahata, T.; Watarai, M. Brucella abortus nicotinamidase (PncA) contributes to its intracellular replication and infectivity in mice (2004), FEMS Microbiol. Lett., 234, 289-295.
[Gallo 2004] Gallo, C.M.; Smith, D.L.; Smith, J.S. Nicotinamide clearance by Pnc1 directly regulates Sir2-mediated silencing and longevity (2004), Mol. Cell. Biol., 24, 1301-1312.
[Hu 2007] Hu, G.; Taylor, A.B.; McAlister-Henn, L.; Hart, P.J. Crystal structure of the yeast nicotinamidase Pnc1p (2007), Arch. Biochem. Biophys., 461, 66-75.
[Zhang 2008] Zhang, H.; Deng, J.Y.; Bi, L.J.; Zhou, Y.F.; Zhang, Z.P.; Zhang, C.G.; Zhang, Y.; Zhang, X.E. Characterization of Mycobacterium tuberculosis nicotinamidase/pyrazinamidase (2008), FEBS J., 275, 753-762.
[van der Horst 2007] van der Horst, A.; Schavemaker, J.M.; Pellis-van Berkel, W.; Burgering, B.M. The Caenorhabditis elegans nicotinamidase PNC-1 enhances survival (2007), Mech. Ageing Dev., 128, 346-349.
[Wang 2007] Wang, G.; Pichersky, E. Nicotinamidase participates in the salvage pathway of NAD biosynthesis in Arabidopsis (2007), Plant J., 49, 1020-1029.
[Hunt 2007] Hunt, L.; Holdsworth, M.J.; Gray, J.E. Nicotinamidase activity is important for germination (2007), Plant J., 51, 341-351.
[Chong 2008] Chong, Z.Z.; Maiese, K. Enhanced tolerance against early and late apoptotic oxidative stress in mammalian neurons through nicotinamidase and sirtuin mediated pathways (2008), Curr. Neurovasc. Res., 5, 159-170.
[McClure 2008] McClure, J.M.; Gallo, C.M.; Smith, D.L.; Matecic, M.; Hontz, R.D.; Buck, S.W.; Racette, F.G.; Smith, J.S. Pnc1p-mediated nicotinamide clearance modifies the epigenetic properties of rDNA silencing in Saccharomyces cerevisiae (2008), Genetics, 180, 797-810.
[Balan 2008] Balan, V.; Miller, G.S.; Kaplun, L.; Balan, K.; Chong, Z.Z.; Li, F.; Kaplun, A.; VanBerkum, M.F.; Arking, R.; Freeman, D.C.; Maiese, K.; Tzivion, G. Life span extension and neuronal cell protection by Drosophila nicotinamidase (2008), J. Biol. Chem., 283, 27810-27819.
[Yin 2008] Yin, Y.; Matsui, A.; Sakuta, M.; Ashihara, H. Changes in pyridine metabolism profile during growth of trigonelline-forming Lotus japonicus cell cultures (2008), Phytochemistry, 69, 2891-2898.
[Fyfe 2009] Fyfe, P.; Rao, V.; Zemla, A.; Cameron, S.; Hunter, W. Specificity and mechanism of Acinetobacter baumanii nicotinamidase: Implications for activation of the front-line tuberculosis drug pyrazinamide (2009), Angew. Chem. Int. Ed. Engl., 48, 9176-9179.
[Vrablik 2009] Vrablik, T.L.; Huang, L.; Lange, S.E.; Hanna-Rose, W. Nicotinamidase modulation of NAD+ biosynthesis and nicotinamide levels separately affect reproductive development and cell survival in C. elegans (2009), Development, 136, 3637-3646.
[French 2010a] French, J.B.; Cen, Y.; Vrablik, T.L.; Xu, P.; Allen, E.; Hanna-Rose, W.; Sauve, A.A. Characterization of nicotinamidases: steady state kinetic parameters, classwide inhibition by nicotinaldehydes, and catalytic mechanism (2010), Biochemistry, 49, 10421-10439.
[French 2010b] French, J.B.; Cen, Y.; Sauve, A.A.; Ealick, S.E. High-resolution crystal structures of Streptococcus pneumoniae nicotinamidase with trapped intermediates provide insights into the catalytic mechanism and inhibition by aldehydes (2010), Biochemistry, 49, 8803-8812.
[Seiner 2010] Seiner, D.R.; Hegde, S.S.; Blanchard, J.S. Kinetics and inhibition of nicotinamidase from Mycobacterium tuberculosis (2010), Biochemistry, 49, 9613-9619.
[Smith 2012] Smith, B.C.; Anderson, M.A.; Hoadley, K.A.; Keck, J.L.; Cleland, W.W.; Denu, J.M. Structural and kinetic isotope effect studies of nicotinamidase (Pnc1) from Saccharomyces cerevisiae (2012), Biochemistry, 51, 243-256.
[Gazanion 2012] Gazanion, E.; Seblova, V.; Votypka, J.; Vergnes, B.; Garcia, D.; Volf, P.; Sereno, D. Leishmania infantum nicotinamidase is required for late-stage development in its natural sand fly vector, Phlebotomus perniciosus (2012), Int. J. Parasitol., 42, 323-327.
[Gazanion 2011] Gazanion, E.; Garcia, D.; Silvestre, R.; Gerard, C.; Guichou, J.F.; Labesse, G.; Seveno, M.; Cordeiro-Da-Silva, A.; Ouaissi, A.; Sereno, D.; Vergnes, B. The Leishmania nicotinamidase is essential for NAD+ production and parasite proliferation (2011), Mol. Microbiol., 82, 21-38.
[Stekhanova 2014a] Stekhanova, T.N.; Bezsudnova, E.Y.; Mardanov, A.V.; Osipov, E.M.; Ravin, N.V.; Skryabin, K.G.; Popov, V.O. Nicotinamidase from the thermophilic archaeon Acidilobus saccharovorans: structural and functional characteristics (2014), Biochemistry, 79, 54-61.
[Stekhanova 2014b] Stekhanova, T.N.; Bezsudnova, E.Y.; Mardanov, A.V.; Osipov, E.M.; Ravin, N.V.; Skryabin, K.G.; Popov, V.O. Nicotinamidase from the thermophilic archaeon Acidilobus saccharovorans: structural and functional characteristics (2014), Biochemistry (Moscow), 79, 54-61.
[Ion 2014] Ion, B.F.; Kazim, E.; Gauld, J.W. A multi-scale computational study on the mechanism of Streptococcus pneumoniae nicotinamidase (SpNic) (2014), Molecules, 19, 15735-15753.
[Zhang 2012] Zhang, J.L.; Zheng, Q.C.; Li, Z.Q.; Zhang, H.X. Molecular dynamics simulations suggest ligands binding to nicotinamidase/pyrazinamidase (2012), PLoS ONE, 7, e39546.
[Sanchez-Carron 2013] Sanchez-Carron, G.; Garcia-Garcia, M.I.; Zapata-Perez, R.; Takami, H.; Garcia-Carmona, F.; Sanchez-Ferrer, A. Biochemical and mutational analysis of a novel nicotinamidase from Oceanobacillus iheyensis HTE831 (2013), PLoS ONE, 8, e56727.
[Rueda 2014] Rueda, D.; Sheen, P.; Gilman, R.H.; Bueno, C.; Santos, M.; Pando-Robles, V.; Batista, C.V.; Zimic, M. Nicotinamidase/pyrazinamidase of Mycobacterium tuberculosis forms homo-dimers stabilized by disulfide bonds (2014), Tuberculosis, 94, 644-648.
[Wang 2016] Wang, X.; Liu, B.; Dou, Y.; Fan, H.; Wang, S.; Li, T.; Ding, C.; Yu, S. The Riemerella anatipestifer AS87_01735 gene encodes nicotinamidase PncA, an important virulence factor (2016), Appl. Environ. Microbiol., 82, 5815-5823 .
[Shang 2018] Shang, F.; Chen, J.; Wang, L.; Jin, L.; Zou, L.; Bu, T.; Dong, Y.; Ha, N.C.; Nam, K.H.; Quan, C.; Xu, Y. Crystal structure of the nicotinamidase/pyrazinamidase PncA from Bacillus subtilis (2018), Biochem. Biophys. Res. Commun., 503, 2906-2911 .
[Zapata-Perez 2016] Zapata-Perez, R.; Garcia-Saura, A.G.; Jebbar, M.; Golyshin, P.N.; Sanchez-Ferrer, A. Combined whole-cell high-throughput functional screening for identification of new nicotinamidases/pyrazinamidases in metagenomic/polygenomic libraries (2016), Front. Microbiol., 7, 1915 .
[Taniguchi 2017] Taniguchi, H.; Sungwallek, S.; Chotchuang, P.; Okano, K.; Honda, K. A key enzyme of the NAD+ salvage pathway in Thermus thermophilus characterization of nicotinamidase and the impact of its gene deletion at high temperatures (2017), J. Bacteriol., 199, e00359-17 .
[Zapata-Perez 2017] Zapata-Perez, R.; Martinez-Monino, A.B.; Garcia-Saura, A.G.; Cabanes, J.; Takami, H.; Sanchez-Ferrer, A. Biochemical characterization of a new nicotinamidase from an unclassified bacterium thriving in a geothermal water stream microbial mat community (2017), PLoS ONE, 12, e0181561 .
[Hu 2019] Hu, C.; Zhao, S.; Li, K.; Yu, H. Microbial degradation of nicotinamide by a strain Alcaligenes sp. P156 (2019), Sci. Rep., 9, 3647 .
[Junaid 2020] Junaid, M.; Li, C.-D.; Li, J.; Khan, A.; Shujait Ali, S.; Jamal, S.B.; Saud, S.; Ali, A.; Wei, D. Structural insights of catalytic mechanism in mutant pyrazinamidase of Mycobacterium tuberculosis (2020), J. Biomol. Struct. Dyn., 39, 3172-3185.
[Pitaloka 2024] Pitaloka, D.A.E.; Arfan, A.; Ramadhan, D.S.F.; Chaidir, L. Insights from the molecular mechanism of pyrazinamide to mutated pyrazinamidase linked to the pncA gene in clinical isolates of Mycobacterium tuberculosis (2024), J. Biomol. Struct. Dyn., 42, 759-765.